Organism: Homo sapiens
EC: 3.4.24.59
Location: Mitochondrion matrix
General function: Involved in metalloendopeptidase activity
Specific function: Cleaves proteins, imported into the mitochondrion, to their mature size
Domains: Peptidase_M3 (PF01432)

Associated metabolites
Calcium; Cobalt; Fe2+; Magnesium; Manganese

Gene Ontology
Function: catalytic activity; metalloendopeptidase activity; endopeptidase activity; peptidase activity, acting on l-amino acid peptides; peptidase activity; hydrolase activity
Process: macromolecule metabolic process; protein metabolic process; proteolysis; metabolic process

References
PMID 14702039, PMID 15489334, PMID 19608861, PMID 15057823, PMID 9073519

Protein: Mitochondrial intermediate peptidase (gene MIPEP, UniProt Q99797, HMDBP07794, locus 13q12); also called MIP